# CATSPERB
Organism: Homo sapiens

Complexes listed under this subunit:
CatSperChannel1b: CATSPER1, CATSPERB [CellChatDB, CellPhoneDB]
CatSperChannel2b: CATSPER2, CATSPERB [CellChatDB, CellPhoneDB]
CatSperChannel3b: CATSPER3, CATSPERB [CellChatDB, CellPhoneDB]
CatSperChannel4b: CATSPER4, CATSPERB [CellChatDB, CellPhoneDB]